Reaction: 2 a reduced ferredoxin [iron-sulfur] cluster (MNXM169) + 2 H(+) (MNXM1) + O2 (MNXM735438) + 1-(9Z,12Z,15Z-octadecatrienoyl)-2-hexadecanoyl-3-beta-D-galactosyl-sn-glycerol (MNXM9567) = 2 an oxidized ferredoxin [iron-sulfur] cluster (MNXM178) + 1-18:3-2-16:1-monogalactosyldiacylglycerol (MNXM7980) + 2 H2O (WATER)
Mass and charge balanced.
Compounds:
- a reduced ferredoxin [iron-sulfur] cluster (MNXM169; metacycM:Reduced-ferredoxins), Fe2S2*8, charge 1, SMILES [*][*][Fe+2]1([*][*])[S-2][Fe+3]([*][*])([*][*])[S-2]1
- H(+) (MNXM1; mnx:PROTON), H, charge 1, SMILES [H+]
- O2 (MNXM735438; chebi:15379), O2, charge 0, SMILES O=O
- 1-(9Z,12Z,15Z-octadecatrienoyl)-2-hexadecanoyl-3-beta-D-galactosyl-sn-glycerol (MNXM9567; slm:000500541), C43H76O10, charge 0, SMILES CC/C=C\C/C=C\C/C=C\CCCCCCCC(=O)OC[C@H](CO[C@@H]1O[C@H](CO)[C@H](O)[C@H](O)[C@H]1O)OC(=O)CCCCCCCCCCCCCCC
- an oxidized ferredoxin [iron-sulfur] cluster (MNXM178; metacycM:Oxidized-ferredoxins), Fe2S2*8, charge 2, SMILES [*][*][Fe+3]1([*][*])[S-2][Fe+3]([*][*])([*][*])[S-2]1
- 1-18:3-2-16:1-monogalactosyldiacylglycerol (MNXM7980; metacycM:CPD-8076), C43H74O10, charge 0, SMILES CC/C=C\C/C=C\C/C=C\CCCCCCCC(=O)OC[C@H](CO[C@@H]1O[C@H](CO)[C@H](O)[C@H](O)[C@H]1O)OC(=O)CCCCC/C=C\CCCCCCCC
- H2O (WATER; mnx:WATER), H2O, charge 0, SMILES [H]O[H]

The same reaction in each source database:
- MetaCyc: 1-18:3-2-16:0-monogalactosyldiacylglycerol + dioxygen + 2 a reduced ferredoxin [iron-sulfur] cluster + 2 H+ => 1-18:3-2-16:1-monogalactosyldiacylglycerol + 2 H2O + 2 an oxidized ferredoxin [iron-sulfur] cluster

Names: palmitoyl-[glycerolipid] 7-desaturase
EC numbers: 1.14.19.42 (palmitoyl-[glycerolipid] 7-desaturase)
Source identifiers: MetaCyc RXN-8307
MetaNetX MNXR122244
